# Fech (ferrochelatase)

Organism: Mus musculus
Source: PhosphoSitePlus regulatory sites

Modified sites with a known effect (1):
- S129 phosphorylation: YRRIGGGsPIKMWTS | domain Ferrochelatase | function: enzymatic activity, induced | PMID 19691493

Protein type: Cofactor and Vitamin Metabolism - porphyrin and chlorophyll; EC 4.99.1.1; Lyase; Mitochondrial
UniProt: P22315
